Glycerophospholipid Metabolism in Escherichia coli HS (part 2 of 2)
Subsystem of iEcHS_1320, a genome-scale metabolic model of Escherichia coli HS. It holds 239 reactions and 23 genes.

122. 2-acyl-glycerophospho-ethanolamine acyltransferase (n-C16:0) (2AGPEAT160), EC 2.3.1.40
   2-Acyl-sn-glycero-3-phosphoethanolamine (n-C16:0) + ATP + Hexadecanoate (n-C16:0) → AMP + Phosphatidylethanolamine (dihexadecanoyl, n-C16:0) + Diphosphate  (cytosol)
   Genes: aas
   MetaNetX MNXR94760

123. 2-acyl-glycerophospho-glycerol acyltransferase (n-C16:0) (2AGPGAT160)
   2-Acyl-sn-glycero-3-phosphoglycerol (n-C16:0) + ATP + Hexadecanoate (n-C16:0) → AMP + Phosphatidylglycerol (dihexadecanoyl, n-C16:0) + Diphosphate  (cytosol)
   Genes: aas
   MetaNetX MNXR94774

124. Lysophospholipase L2 (2-acylglycerophosphotidate, n-C16:1) (LPLIPAL2A161)
   2-hexadec-9-enoyl-sn-glycerol 3-phosphate + H2O → Glycerol 3-phosphate + 2 H+ + Hexadecenoate (n-C16:1)  (cytosol)
   Genes: pldB
   MetaNetX MNXR101166

125. 2-acyl-glycerophospho-ethanolamine acyltransferase (n-C16:1) (2AGPEAT161)
   2-Acyl-sn-glycero-3-phosphoethanolamine (n-C16:1) + ATP + Hexadecenoate (n-C16:1) → AMP + Phosphatidylethanolamine (dihexadec-9enoyl, n-C16:1) + Diphosphate  (cytosol)
   Genes: aas
   MetaNetX MNXR94761

126. 2-acyl-glycerophospho-glycerol acyltransferase (n-C16:1) (2AGPGAT161)
   2-Acyl-sn-glycero-3-phosphoglycerol (n-C16:1) + ATP + Hexadecenoate (n-C16:1) → AMP + Phosphatidylglycerol (dihexadec-9-enoyl, n-C16:1) + Diphosphate  (cytosol)
   Genes: aas
   MetaNetX MNXR94775

127. Lysophospholipase L2 (2-acylglycerophosphotidate, n-C18:0) (LPLIPAL2A180), EC 3.1.1.5
   2-octadecanoyl-sn-glycerol 3-phosphate + H2O → Glycerol 3-phosphate + 2 H+ + Octadecanoate (n-C18:0)  (cytosol)
   Genes: pldB
   MetaNetX MNXR101167

128. 2-acyl-glycerophospho-ethanolamine acyltransferase (n-C18:0) (2AGPEAT180), EC 2.3.1.40
   2-Acyl-sn-glycero-3-phosphoethanolamine (n-C18:0) + ATP + Octadecanoate (n-C18:0) → AMP + Phosphatidylethanolamine (dioctadecanoyl, n-C18:0) + Diphosphate  (cytosol)
   Genes: aas
   MetaNetX MNXR94762

129. 2-acyl-glycerophospho-glycerol acyltransferase (n-C18:0) (2AGPGAT180)
   2-Acyl-sn-glycero-3-phosphoglycerol (n-C18:0) + ATP + Octadecanoate (n-C18:0) → AMP + Phosphatidylglycerol (dioctadecanoyl, n-C18:0) + Diphosphate  (cytosol)
   Genes: aas
   MetaNetX MNXR94776

130. Lysophospholipase L2 (2-acylglycerophosphotidate, n-C18:1) (LPLIPAL2A181)
   2-octadec-11-enoyl-sn-glycerol 3-phosphate + H2O → Glycerol 3-phosphate + 2 H+ + Octadecenoate (n-C18:1)  (cytosol)
   Genes: pldB
   MetaNetX MNXR101168

131. 2-acyl-glycerophospho-ethanolamine acyltransferase (n-C18:1) (2AGPEAT181)
   2-Acyl-sn-glycero-3-phosphoethanolamine (n-C18:1) + ATP + Octadecenoate (n-C18:1) → AMP + Phosphatidylethanolamine (dioctadec-11-enoyl, n-C18:1) + Diphosphate  (cytosol)
   Genes: aas
   MetaNetX MNXR94763

132. 2-acyl-glycerophospho-glycerol acyltransferase (n-C18:1) (2AGPGAT181)
   2-Acyl-sn-glycero-3-phosphoglycerol (n-C18:1) + ATP + Octadecenoate (n-C18:1) → AMP + Phosphatidylglycerol (dioctadec-11-enoyl, n-C18:1) + Diphosphate  (cytosol)
   Genes: aas
   MetaNetX MNXR94777

133. Lysophospholipase L2 (2-acylglycerophosphoethanolamine, n-C12:0) (LPLIPAL2E120)
   2-Acyl-sn-glycero-3-phosphoethanolamine (n-C12:0) + H2O → Dodecanoate (n-C12:0) + Sn-Glycero-3-phosphoethanolamine + H+  (cytosol)
   Genes: pldB
   MetaNetX MNXR101183

134. Lysophospholipase L2 (2-acylglycerophosphoethanolamine, n-C14:0) (LPLIPAL2E140)
   2-Acyl-sn-glycero-3-phosphoethanolamine (n-C14:0) + H2O → Sn-Glycero-3-phosphoethanolamine + H+ + Tetradecanoate (n-C14:0)  (cytosol)
   Genes: pldB
   MetaNetX MNXR101184

135. Lysophospholipase L2 (2-acylglycerophosphoethanolamine, n-C14:1) (LPLIPAL2E141)
   2-Acyl-sn-glycero-3-phosphoethanolamine (n-C14:1) + H2O → Sn-Glycero-3-phosphoethanolamine + H+ + Tetradecenoate (n-C14:1)  (cytosol)
   Genes: pldB
   MetaNetX MNXR101185

136. Lysophospholipase L2 (2-acylglycerophosphoethanolamine, n-C16:0) (LPLIPAL2E160), EC 3.1.1.5
   2-Acyl-sn-glycero-3-phosphoethanolamine (n-C16:0) + H2O → Sn-Glycero-3-phosphoethanolamine + H+ + Hexadecanoate (n-C16:0)  (cytosol)
   Genes: pldB
   MetaNetX MNXR101186

137. Lysophospholipase L2 (2-acylglycerophosphoethanolamine, n-C16:1) (LPLIPAL2E161)
   2-Acyl-sn-glycero-3-phosphoethanolamine (n-C16:1) + H2O → Sn-Glycero-3-phosphoethanolamine + H+ + Hexadecenoate (n-C16:1)  (cytosol)
   Genes: pldB
   MetaNetX MNXR101187

138. Lysophospholipase L2 (2-acylglycerophosphoethanolamine, n-C18:0) (LPLIPAL2E180), EC 3.1.1.5
   2-Acyl-sn-glycero-3-phosphoethanolamine (n-C18:0) + H2O → Sn-Glycero-3-phosphoethanolamine + H+ + Octadecanoate (n-C18:0)  (cytosol)
   Genes: pldB
   MetaNetX MNXR101188

139. Lysophospholipase L2 (2-acylglycerophosphoethanolamine, n-C18:1) (LPLIPAL2E181)
   2-Acyl-sn-glycero-3-phosphoethanolamine (n-C18:1) + H2O → Sn-Glycero-3-phosphoethanolamine + H+ + Octadecenoate (n-C18:1)  (cytosol)
   Genes: pldB
   MetaNetX MNXR101189

140. Lysophospholipase L2 (2-acylglycerophosphoglycerol, n-C12:0) (LPLIPAL2G120)
   2-Acyl-sn-glycero-3-phosphoglycerol (n-C12:0) + H2O → Dodecanoate (n-C12:0) + Glycerophosphoglycerol + H+  (cytosol)
   Genes: pldB
   MetaNetX MNXR101190

141. Lysophospholipase L2 (2-acylglycerophosphoglycerol, n-C14:0) (LPLIPAL2G140)
   2-Acyl-sn-glycero-3-phosphoglycerol (n-C14:0) + H2O → Glycerophosphoglycerol + H+ + Tetradecanoate (n-C14:0)  (cytosol)
   Genes: pldB
   MetaNetX MNXR101191

142. Lysophospholipase L2 (2-acylglycerophosphoglycerol, n-C14:1) (LPLIPAL2G141)
   2-Acyl-sn-glycero-3-phosphoglycerol (n-C14:1) + H2O → Glycerophosphoglycerol + H+ + Tetradecenoate (n-C14:1)  (cytosol)
   Genes: pldB
   MetaNetX MNXR101192

143. Lysophospholipase L2 (2-acylglycerophosphoglycerol, n-C16:0) (LPLIPAL2G160)
   2-Acyl-sn-glycero-3-phosphoglycerol (n-C16:0) + H2O → Glycerophosphoglycerol + H+ + Hexadecanoate (n-C16:0)  (cytosol)
   Genes: pldB
   MetaNetX MNXR101193

144. Lysophospholipase L2 (2-acylglycerophosphoglycerol, n-C16:1) (LPLIPAL2G161)
   2-Acyl-sn-glycero-3-phosphoglycerol (n-C16:1) + H2O → Glycerophosphoglycerol + H+ + Hexadecenoate (n-C16:1)  (cytosol)
   Genes: pldB
   MetaNetX MNXR101194

145. Lysophospholipase L2 (2-acylglycerophosphoglycerol, n-C18:0) (LPLIPAL2G180)
   2-Acyl-sn-glycero-3-phosphoglycerol (n-C18:0) + H2O → Glycerophosphoglycerol + H+ + Octadecanoate (n-C18:0)  (cytosol)
   Genes: pldB
   MetaNetX MNXR101195

146. Lysophospholipase L2 (2-acylglycerophosphoglycerol, n-C18:1) (LPLIPAL2G181)
   2-Acyl-sn-glycero-3-phosphoglycerol (n-C18:1) + H2O → Glycerophosphoglycerol + H+ + Octadecenoate (n-C18:1)  (cytosol)
   Genes: pldB
   MetaNetX MNXR101196

147. Phosphatidylglycerol phosphate phosphatase (periplasm, n-C14:0) (PGPP120pp), EC 3.1.3.27
   H2O + Phosphatidylglycerophosphate (didodecanoyl, n-C12:0) → Phosphatidylglycerol (didodecanoyl, n-C12:0) + Phosphate  (periplasm)
   Genes: pgpA or pgpB
   MetaNetX MNXR102560

148. Cardiolipin synthase (periplasmic, n-C12:0) (CLPNS120pp)
   2 Phosphatidylglycerol (didodecanoyl, n-C12:0) ⇌ Cardiolipin (tetradodecanoyl, n-C12:0) + Glycerol  (periplasm)
   Genes: EcHS_A0843 or cls
   MetaNetX MNXR96781

149. Cardiolipin hydrolase (periplasm, n-C12:0) (CLPNH120pp)
   Cardiolipin (tetradodecanoyl, n-C12:0) + H2O → H+ + 1,2-didodecanoyl-sn-glycerol 3-phosphate + Phosphatidylglycerol (didodecanoyl, n-C12:0)  (periplasm)
   MetaNetX MNXR96774

150. Phosphatidate phosphatase (periplasmic, n-C12:0) (PAPA120pp)
   H2O + 1,2-didodecanoyl-sn-glycerol 3-phosphate → 1,2-Diacyl-sn-glycerol (didodecanoyl, n-C12:0) + Phosphate  (periplasm)
   Genes: pgpB
   MetaNetX MNXR102347

151. Phospholipase A1 (phosphatidate, n-C12:0) (periplasm) (PLIPA1A120pp), EC 3.1.1.32
   H2O + 1,2-didodecanoyl-sn-glycerol 3-phosphate → 2-dodecanoyl-sn-glycerol 3-phosphate + Dodecanoate (n-C12:0)  (periplasm)
   Genes: pldA
   MetaNetX MNXR102967

152. Phospholipase A2 (phosphatidate, n-C12:0) (periplasm) (PLIPA2A120pp), EC 3.1.1.4
   H2O + 1,2-didodecanoyl-sn-glycerol 3-phosphate → 1-dodecanoyl-sn-glycerol 3-phosphate + Dodecanoate (n-C12:0) + H+  (periplasm)
   Genes: pldA
   MetaNetX MNXR102989

153. Lysophospholipase L1 (2-acylglycerophosphotidate, n-C12:0) (periplasm) (LPLIPAL1A120pp), EC 3.1.1.5
   1-dodecanoyl-sn-glycerol 3-phosphate + H2O → Dodecanoate (n-C12:0) + Glycerol 3-phosphate + H+  (periplasm)
   Genes: tesA
   MetaNetX MNXR101141

154. Phospholipase A1 (phosphatidylglycerol, n-C12:0) (periplasm) (PLIPA1G120pp)
   H2O + Phosphatidylglycerol (didodecanoyl, n-C12:0) → 2-Acyl-sn-glycero-3-phosphoglycerol (n-C12:0) + Dodecanoate (n-C12:0) + H+  (periplasm)
   Genes: pldA
   MetaNetX MNXR102981

155. Phospholipase A2 (phosphatidylglycerol, n-C12:0) (periplasm) (PLIPA2G120pp)
   H2O + Phosphatidylglycerol (didodecanoyl, n-C12:0) → 1-Acyl-sn-glycero-3-phosphoglycerol (n-C12:0) + Dodecanoate (n-C12:0) + H+  (periplasm)
   Genes: pldA
   MetaNetX MNXR103003

156. Lysophospholipase L1 (2-acylglycerophosphoglycerol, n-C12:0) (periplasm) (LPLIPAL1G120pp)
   1-Acyl-sn-glycero-3-phosphoglycerol (n-C12:0) + H2O → Dodecanoate (n-C12:0) + Glycerophosphoglycerol + H+  (periplasm)
   Genes: tesA
   MetaNetX MNXR101155

157. Glycerophosphodiester phosphodiesterase (Glycerophosphoglycerol) (GPDDA4pp), EC 3.1.4.46
   Glycerophosphoglycerol + H2O → Glycerol 3-phosphate + Glycerol + H+  (periplasm)
   Genes: glpQ
   MetaNetX MNXR100413

158. Cardiolipin synthase (periplasmic, n-C14:0) (CLPNS140pp)
   2 Phosphatidylglycerol (ditetradecanoyl, n-C14:0) ⇌ Cardiolipin (tetratetradecanoyl, n-C14:0) + Glycerol  (periplasm)
   Genes: cls or EcHS_A0843
   MetaNetX MNXR96782

159. Cardiolipin hydrolase (periplasm, n-C14:0) (CLPNH140pp)
   Cardiolipin (tetratetradecanoyl, n-C14:0) + H2O → H+ + 1,2-ditetradecanoyl-sn-glycerol 3-phosphate + Phosphatidylglycerol (ditetradecanoyl, n-C14:0)  (periplasm)
   MetaNetX MNXR96775

160. Phosphatidate phosphatase (periplasmic, n-C14:0) (PAPA140pp)
   H2O + 1,2-ditetradecanoyl-sn-glycerol 3-phosphate → 1,2-Diacyl-sn-glycerol (ditetradecanoyl, n-C14:0) + Phosphate  (periplasm)
   Genes: pgpB
   MetaNetX MNXR102348

161. Phospholipase A1 (phosphatidate, n-C14:0) (periplasm) (PLIPA1A140pp), EC 3.1.1.32
   H2O + 1,2-ditetradecanoyl-sn-glycerol 3-phosphate → 2-tetradecanoyl-sn-glycerol 3-phosphate + Tetradecanoate (n-C14:0)  (periplasm)
   Genes: pldA
   MetaNetX MNXR102968

162. Phospholipase A2 (phosphatidate, n-C14:0) (periplasm) (PLIPA2A140pp), EC 3.1.1.4
   H2O + 1,2-ditetradecanoyl-sn-glycerol 3-phosphate → 1-tetradecanoyl-sn-glycerol 3-phosphate + H+ + Tetradecanoate (n-C14:0)  (periplasm)
   Genes: pldA
   MetaNetX MNXR102990

163. Lysophospholipase L1 (2-acylglycerophosphotidate, n-C14:0) (periplasm) (LPLIPAL1A140pp), EC 3.1.1.5
   1-tetradecanoyl-sn-glycerol 3-phosphate + H2O → Glycerol 3-phosphate + H+ + Tetradecanoate (n-C14:0)  (periplasm)
   Genes: tesA
   MetaNetX MNXR101142

164. Phospholipase A1 (phosphatidylglycerol, n-C14:0) (periplasm) (PLIPA1G140pp)
   H2O + Phosphatidylglycerol (ditetradecanoyl, n-C14:0) → 2-Acyl-sn-glycero-3-phosphoglycerol (n-C14:0) + H+ + Tetradecanoate (n-C14:0)  (periplasm)
   Genes: pldA
   MetaNetX MNXR102982

165. Phospholipase A2 (phosphatidylglycerol, n-C14:0) (periplasm) (PLIPA2G140pp)
   H2O + Phosphatidylglycerol (ditetradecanoyl, n-C14:0) → 1-Acyl-sn-glycero-3-phosphoglycerol (n-C14:0) + H+ + Tetradecanoate (n-C14:0)  (periplasm)
   Genes: pldA
   MetaNetX MNXR103004

166. Lysophospholipase L1 (2-acylglycerophosphoglycerol, n-C14:0) (periplasm) (LPLIPAL1G140pp)
   1-Acyl-sn-glycero-3-phosphoglycerol (n-C14:0) + H2O → Glycerophosphoglycerol + H+ + Tetradecanoate (n-C14:0)  (periplasm)
   Genes: tesA
   MetaNetX MNXR101156

167. Cardiolipin synthase (periplasmic, n-C14:1) (CLPNS141pp)
   2 Phosphatidylglycerol (ditetradec-7-enoyl, n-C14:1) ⇌ Cardiolipin (tetratetradec-7-enoyl, n-C14:1) + Glycerol  (periplasm)
   Genes: EcHS_A0843 or cls
   MetaNetX MNXR96783

168. Cardiolipin hydrolase (periplasm, n-C14:1) (CLPNH141pp)
   Cardiolipin (tetratetradec-7-enoyl, n-C14:1) + H2O → H+ + 1,2-ditetradec-7-enoyl-sn-glycerol 3-phosphate + Phosphatidylglycerol (ditetradec-7-enoyl, n-C14:1)  (periplasm)
   MetaNetX MNXR96776

169. Phosphatidate phosphatase (periplasmic, n-C14:1) (PAPA141pp)
   H2O + 1,2-ditetradec-7-enoyl-sn-glycerol 3-phosphate → 1,2-Diacyl-sn-glycerol (ditetradec-7-enoyl, n-C14:1) + Phosphate  (periplasm)
   Genes: pgpB
   MetaNetX MNXR102349

170. Phospholipase A1 (phosphatidate, n-C14:1) (periplasm) (PLIPA1A141pp), EC 3.1.1.32
   H2O + 1,2-ditetradec-7-enoyl-sn-glycerol 3-phosphate → 2-tetradec-7-enoyl-sn-glycerol 3-phosphate + Tetradecenoate (n-C14:1)  (periplasm)
   Genes: pldA
   MetaNetX MNXR102969

171. Phospholipase A2 (phosphatidate, n-C14:1) (periplasm) (PLIPA2A141pp), EC 3.1.1.4
   H2O + 1,2-ditetradec-7-enoyl-sn-glycerol 3-phosphate → 1-tetradec-7-enoyl-sn-glycerol 3-phosphate + H+ + Tetradecenoate (n-C14:1)  (periplasm)
   Genes: pldA
   MetaNetX MNXR102991

172. Lysophospholipase L1 (2-acylglycerophosphotidate, n-C14:1) (periplasm) (LPLIPAL1A141pp), EC 3.1.1.5
   1-tetradec-7-enoyl-sn-glycerol 3-phosphate + H2O → Glycerol 3-phosphate + H+ + Tetradecenoate (n-C14:1)  (periplasm)
   Genes: tesA
   MetaNetX MNXR101143

173. Phospholipase A1 (phosphatidylglycerol, n-C14:1) (periplasm) (PLIPA1G141pp)
   H2O + Phosphatidylglycerol (ditetradec-7-enoyl, n-C14:1) → 2-Acyl-sn-glycero-3-phosphoglycerol (n-C14:1) + H+ + Tetradecenoate (n-C14:1)  (periplasm)
   Genes: pldA
   MetaNetX MNXR102983

174. Phospholipase A2 (phosphatidylglycerol, n-C14:1) (periplasm) (PLIPA2G141pp)
   H2O + Phosphatidylglycerol (ditetradec-7-enoyl, n-C14:1) → 1-Acyl-sn-glycero-3-phosphoglycerol (n-C14:1) + H+ + Tetradecenoate (n-C14:1)  (periplasm)
   Genes: pldA
   MetaNetX MNXR103005

175. Lysophospholipase L1 (2-acylglycerophosphoglycerol, n-C14:1) (periplasm) (LPLIPAL1G141pp)
   1-Acyl-sn-glycero-3-phosphoglycerol (n-C14:1) + H2O → Glycerophosphoglycerol + H+ + Tetradecenoate (n-C14:1)  (periplasm)
   Genes: tesA
   MetaNetX MNXR101157

176. Cardiolipin synthase (periplasmic, n-C16:0) (CLPNS160pp)
   2 Phosphatidylglycerol (dihexadecanoyl, n-C16:0) ⇌ Cardiolipin (tetrahexadecanoyl, n-C16:0) + Glycerol  (periplasm)
   Genes: EcHS_A0843 or cls
   MetaNetX MNXR96784

177. Cardiolipin hydrolase (periplasm, n-C16:0) (CLPNH160pp)
   Cardiolipin (tetrahexadecanoyl, n-C16:0) + H2O → H+ + 1,2-dihexadecanoyl-sn-glycerol 3-phosphate + Phosphatidylglycerol (dihexadecanoyl, n-C16:0)  (periplasm)
   MetaNetX MNXR96777

178. Phosphatidate phosphatase (periplasmic, n-C16:0) (PAPA160pp), EC 3.1.3.4
   H2O + 1,2-dihexadecanoyl-sn-glycerol 3-phosphate → 1,2-Diacyl-sn-glycerol (dihexadecanoyl, n-C16:0) + Phosphate  (periplasm)
   Genes: pgpB
   MetaNetX MNXR102350

179. Phospholipase A1 (phosphatidate, n-C16:0) (periplasm) (PLIPA1A160pp), EC 3.1.1.32
   H2O + 1,2-dihexadecanoyl-sn-glycerol 3-phosphate → 2-hexadecanoyl-sn-glycerol 3-phosphate + Hexadecanoate (n-C16:0)  (periplasm)
   Genes: pldA
   MetaNetX MNXR102970

180. Phospholipase A2 (phosphatidate, n-C16:0) (periplasm) (PLIPA2A160pp), EC 3.1.1.4
   H2O + 1,2-dihexadecanoyl-sn-glycerol 3-phosphate → 1-hexadecanoyl-sn-glycerol 3-phosphate + H+ + Hexadecanoate (n-C16:0)  (periplasm)
   Genes: pldA
   MetaNetX MNXR102992

181. Lysophospholipase L1 (2-acylglycerophosphotidate, n-C16:0) (periplasm) (LPLIPAL1A160pp), EC 3.1.1.5
   1-hexadecanoyl-sn-glycerol 3-phosphate + H2O → Glycerol 3-phosphate + H+ + Hexadecanoate (n-C16:0)  (periplasm)
   Genes: tesA
   MetaNetX MNXR101144

182. Phospholipase A1 (phosphatidylglycerol, n-C16:0) (periplasm) (PLIPA1G160pp)
   H2O + Phosphatidylglycerol (dihexadecanoyl, n-C16:0) → 2-Acyl-sn-glycero-3-phosphoglycerol (n-C16:0) + H+ + Hexadecanoate (n-C16:0)  (periplasm)
   Genes: pldA
   MetaNetX MNXR102984

183. Phospholipase A2 (phosphatidylglycerol, n-C16:0) (periplasm) (PLIPA2G160pp)
   H2O + Phosphatidylglycerol (dihexadecanoyl, n-C16:0) → 1-Acyl-sn-glycero-3-phosphoglycerol (n-C16:0) + H+ + Hexadecanoate (n-C16:0)  (periplasm)
   Genes: pldA
   MetaNetX MNXR103006

184. Lysophospholipase L1 (2-acylglycerophosphoglycerol, n-C16:0) (periplasm) (LPLIPAL1G160pp)
   1-Acyl-sn-glycero-3-phosphoglycerol (n-C16:0) + H2O → Glycerophosphoglycerol + H+ + Hexadecanoate (n-C16:0)  (periplasm)
   Genes: tesA
   MetaNetX MNXR101158

185. Cardiolipin synthase (periplasmic, n-C16:1) (CLPNS161pp)
   2 Phosphatidylglycerol (dihexadec-9-enoyl, n-C16:1) ⇌ Cardiolipin (tetrahexadec-9-enoyl, n-C16:1) + Glycerol  (periplasm)
   Genes: cls or EcHS_A0843
   MetaNetX MNXR96786

186. Cardiolipin hydrolase (periplasm, n-C16:1) (CLPNH161pp)
   Cardiolipin (tetrahexadec-9-enoyl, n-C16:1) + H2O → H+ + 1,2-dihexadec-9-enoyl-sn-glycerol 3-phosphate + Phosphatidylglycerol (dihexadec-9-enoyl, n-C16:1)  (periplasm)
   MetaNetX MNXR96778

187. Phosphatidate phosphatase (periplasmic, n-C16:1) (PAPA161pp)
   H2O + 1,2-dihexadec-9-enoyl-sn-glycerol 3-phosphate → 1,2-Diacyl-sn-glycerol (dihexadec-9-enoyl, n-C16:1) + Phosphate  (periplasm)
   Genes: pgpB
   MetaNetX MNXR102353

188. Phospholipase A1 (phosphatidate, n-C16:1) (periplasm) (PLIPA1A161pp)
   H2O + 1,2-dihexadec-9-enoyl-sn-glycerol 3-phosphate → 2-hexadec-9-enoyl-sn-glycerol 3-phosphate + Hexadecenoate (n-C16:1)  (periplasm)
   Genes: pldA
   MetaNetX MNXR102971

189. Phospholipase A2 (phosphatidate, n-C16:1) (periplasm) (PLIPA2A161pp)
   H2O + 1,2-dihexadec-9-enoyl-sn-glycerol 3-phosphate → 1-hexadec-9-enoyl-sn-glycerol 3-phosphate + H+ + Hexadecenoate (n-C16:1)  (periplasm)
   Genes: pldA
   MetaNetX MNXR102993

190. Lysophospholipase L1 (2-acylglycerophosphotidate, n-C16:1) (periplasm) (LPLIPAL1A161pp)
   1-hexadec-9-enoyl-sn-glycerol 3-phosphate + H2O → Glycerol 3-phosphate + H+ + Hexadecenoate (n-C16:1)  (periplasm)
   Genes: tesA
   MetaNetX MNXR101145

191. Phospholipase A1 (phosphatidylglycerol, n-C16:1) (periplasm) (PLIPA1G161pp)
   H2O + Phosphatidylglycerol (dihexadec-9-enoyl, n-C16:1) → 2-Acyl-sn-glycero-3-phosphoglycerol (n-C16:1) + H+ + Hexadecenoate (n-C16:1)  (periplasm)
   Genes: pldA
   MetaNetX MNXR102985

192. Phospholipase A2 (phosphatidylglycerol, n-C16:1) (periplasm) (PLIPA2G161pp)
   H2O + Phosphatidylglycerol (dihexadec-9-enoyl, n-C16:1) → 1-Acyl-sn-glycero-3-phosphoglycerol (n-C16:1) + H+ + Hexadecenoate (n-C16:1)  (periplasm)
   Genes: pldA
   MetaNetX MNXR103007

193. Lysophospholipase L1 (2-acylglycerophosphoglycerol, n-C16:1) (periplasm) (LPLIPAL1G161pp)
   1-Acyl-sn-glycero-3-phosphoglycerol (n-C16:1) + H2O → Glycerophosphoglycerol + H+ + Hexadecenoate (n-C16:1)  (periplasm)
   Genes: tesA
   MetaNetX MNXR101159

194. Cardiolipin synthase (periplasmic, n-C18:0) (CLPNS180pp)
   2 Phosphatidylglycerol (dioctadecanoyl, n-C18:0) ⇌ Cardiolipin (tetraoctadecanoyl, n-C18:0) + Glycerol  (periplasm)
   Genes: EcHS_A0843 or cls
   MetaNetX MNXR96787

195. Cardiolipin hydrolase (periplasm, n-C18:0) (CLPNH180pp)
   Cardiolipin (tetraoctadecanoyl, n-C18:0) + H2O → H+ + 1,2-dioctadecanoyl-sn-glycerol 3-phosphate + Phosphatidylglycerol (dioctadecanoyl, n-C18:0)  (periplasm)
   MetaNetX MNXR96779

196. Phosphatidate phosphatase (periplasmic, n-C18:0) (PAPA180pp)
   H2O + 1,2-dioctadecanoyl-sn-glycerol 3-phosphate → 1,2-Diacyl-sn-glycerol (dioctadecanoyl, n-C18:0) + Phosphate  (periplasm)
   Genes: pgpB
   MetaNetX MNXR102354

197. Phospholipase A1 (phosphatidate, n-C18:0) (periplasm) (PLIPA1A180pp), EC 3.1.1.32
   H2O + 1,2-dioctadecanoyl-sn-glycerol 3-phosphate → 2-octadecanoyl-sn-glycerol 3-phosphate + Octadecanoate (n-C18:0)  (periplasm)
   Genes: pldA
   MetaNetX MNXR102972

198. Phospholipase A2 (phosphatidate, n-C18:0) (periplasm) (PLIPA2A180pp), EC 3.1.1.4
   H2O + 1,2-dioctadecanoyl-sn-glycerol 3-phosphate → 1-octadecanoyl-sn-glycerol 3-phosphate + H+ + Octadecanoate (n-C18:0)  (periplasm)
   Genes: pldA
   MetaNetX MNXR102994

199. Lysophospholipase L1 (2-acylglycerophosphotidate, n-C18:0) (periplasm) (LPLIPAL1A180pp), EC 3.1.1.5
   1-octadecanoyl-sn-glycerol 3-phosphate + H2O → Glycerol 3-phosphate + H+ + Octadecanoate (n-C18:0)  (periplasm)
   Genes: tesA
   MetaNetX MNXR101146

200. Phospholipase A1 (phosphatidylglycerol, n-C18:0) (periplasm) (PLIPA1G180pp)
   H2O + Phosphatidylglycerol (dioctadecanoyl, n-C18:0) → 2-Acyl-sn-glycero-3-phosphoglycerol (n-C18:0) + H+ + Octadecanoate (n-C18:0)  (periplasm)
   Genes: pldA
   MetaNetX MNXR102986

201. Phospholipase A2 (phosphatidylglycerol, n-C18:0) (periplasm) (PLIPA2G180pp)
   H2O + Phosphatidylglycerol (dioctadecanoyl, n-C18:0) → 1-Acyl-sn-glycero-3-phosphoglycerol (n-C18:0) + H+ + Octadecanoate (n-C18:0)  (periplasm)
   Genes: pldA
   MetaNetX MNXR103008

202. Lysophospholipase L1 (2-acylglycerophosphoglycerol, n-C18:0) (periplasm) (LPLIPAL1G180pp)
   1-Acyl-sn-glycero-3-phosphoglycerol (n-C18:0) + H2O → Glycerophosphoglycerol + H+ + Octadecanoate (n-C18:0)  (periplasm)
   Genes: tesA
   MetaNetX MNXR101160

203. Cardiolipin synthase (periplasmic, n-C18:1) (CLPNS181pp)
   2 Phosphatidylglycerol (dioctadec-11-enoyl, n-C18:1) ⇌ Cardiolipin (tetraoctadec-11-enoyl, n-C18:1) + Glycerol  (periplasm)
   Genes: EcHS_A0843 or cls
   MetaNetX MNXR96788

204. Cardiolipin hydrolase (periplasm, n-C18:1) (CLPNH181pp)
   Cardiolipin (tetraoctadec-11-enoyl, n-C18:1) + H2O → H+ + 1,2-dioctadec-11-enoyl-sn-glycerol 3-phosphate + Phosphatidylglycerol (dioctadec-11-enoyl, n-C18:1)  (periplasm)
   MetaNetX MNXR96780

205. Phosphatidate phosphatase (periplasmic, n-C18:1) (PAPA181pp)
   H2O + 1,2-dioctadec-11-enoyl-sn-glycerol 3-phosphate → 1,2-Diacyl-sn-glycerol (dioctadec-11-enoyl, n-C18:1) + Phosphate  (periplasm)
   Genes: pgpB
   MetaNetX MNXR102356

206. Phospholipase A1 (phosphatidate, n-C18:1) (periplasm) (PLIPA1A181pp)
   H2O + 1,2-dioctadec-11-enoyl-sn-glycerol 3-phosphate → 2-octadec-11-enoyl-sn-glycerol 3-phosphate + Octadecenoate (n-C18:1)  (periplasm)
   Genes: pldA
   MetaNetX MNXR102973

207. Phospholipase A2 (phosphatidate, n-C18:1) (periplasm) (PLIPA2A181pp)
   H2O + 1,2-dioctadec-11-enoyl-sn-glycerol 3-phosphate → 1-octadec-11-enoyl-sn-glycerol 3-phosphate + H+ + Octadecenoate (n-C18:1)  (periplasm)
   Genes: pldA
   MetaNetX MNXR102995

208. Lysophospholipase L1 (2-acylglycerophosphotidate, n-C18:1) (periplasm) (LPLIPAL1A181pp)
   1-octadec-11-enoyl-sn-glycerol 3-phosphate + H2O → Glycerol 3-phosphate + H+ + Octadecenoate (n-C18:1)  (periplasm)
   Genes: tesA
   MetaNetX MNXR101147

209. Phospholipase A1 (phosphatidylglycerol, n-C18:1) (periplasm) (PLIPA1G181pp)
   H2O + Phosphatidylglycerol (dioctadec-11-enoyl, n-C18:1) → 2-Acyl-sn-glycero-3-phosphoglycerol (n-C18:1) + H+ + Octadecenoate (n-C18:1)  (periplasm)
   Genes: pldA
   MetaNetX MNXR102987

210. Phospholipase A2 (phosphatidylglycerol, n-C18:1) (periplasm) (PLIPA2G181pp)
   H2O + Phosphatidylglycerol (dioctadec-11-enoyl, n-C18:1) → 1-Acyl-sn-glycero-3-phosphoglycerol (n-C18:1) + H+ + Octadecenoate (n-C18:1)  (periplasm)
   Genes: pldA
   MetaNetX MNXR103009

211. Lysophospholipase L1 (2-acylglycerophosphoglycerol, n-C18:1) (periplasm) (LPLIPAL1G181pp)
   1-Acyl-sn-glycero-3-phosphoglycerol (n-C18:1) + H2O → Glycerophosphoglycerol + H+ + Octadecenoate (n-C18:1)  (periplasm)
   Genes: tesA
   MetaNetX MNXR101161

212. Phosphatidylglycerol phosphate phosphatase (periplasm, n-C14:0) (PGPP140pp)
   H2O + Phosphatidylglycerophosphate (ditetradecanoyl, n-C14:0) → Phosphatidylglycerol (ditetradecanoyl, n-C14:0) + Phosphate  (periplasm)
   Genes: pgpA or pgpB
   MetaNetX MNXR102561

213. Phosphatidylglycerol phosphate phosphatase (periplasm, n-C14:1) (PGPP141pp)
   H2O + Phosphatidylglycerophosphate (ditetradec-7-enoyl, n-C14:1) → Phosphatidylglycerol (ditetradec-7-enoyl, n-C14:1) + Phosphate  (periplasm)
   Genes: pgpA or pgpB
   MetaNetX MNXR102562

214. Phosphatidylglycerol phosphate phosphatase (periplasm, n-C16:0) (PGPP160pp), EC 3.1.3.27
   H2O + Phosphatidylglycerophosphate (dihexadecanoyl, n-C16:0) → Phosphatidylglycerol (dihexadecanoyl, n-C16:0) + Phosphate  (periplasm)
   Genes: pgpA or pgpB
   MetaNetX MNXR102563

215. Phosphatidylglycerol phosphate phosphatase (periplasm, n-C16:1) (PGPP161pp), EC 3.1.3.27
   H2O + Phosphatidylglycerophosphate (dihexadec-9-enoyl, n-C16:1) → Phosphatidylglycerol (dihexadec-9-enoyl, n-C16:1) + Phosphate  (periplasm)
   Genes: pgpA or pgpB
   MetaNetX MNXR102565

216. Phosphatidylglycerol phosphate phosphatase (periplasm, n-C18:0) (PGPP180pp), EC 3.1.3.27
   H2O + Phosphatidylglycerophosphate (dioctadecanoyl, n-C18:0) → Phosphatidylglycerol (dioctadecanoyl, n-C18:0) + Phosphate  (periplasm)
   Genes: pgpA or pgpB
   MetaNetX MNXR102566

217. Phosphatidylglycerol phosphate phosphatase (periplasm, n-C18:1) (PGPP181pp), EC 3.1.3.27
   H2O + Phosphatidylglycerophosphate (dioctadec-11-enoyl, n-C18:1) → Phosphatidylglycerol (dioctadec-11-enoyl, n-C18:1) + Phosphate  (periplasm)
   Genes: pgpA or pgpB
   MetaNetX MNXR102567

218. Phospholipase A1 (phosphatidylethanolamine, n-C12:0) (periplasm) (PLIPA1E120pp)
   H2O + Phosphatidylethanolamine (didodecanoyl, n-C12:0) → 2-Acyl-sn-glycero-3-phosphoethanolamine (n-C12:0) + Dodecanoate (n-C12:0) + H+  (periplasm)
   Genes: pldA
   MetaNetX MNXR102974

219. Phospholipase A1 (phosphatidylethanolamine, n-C14:0) (periplasm) (PLIPA1E140pp)
   H2O + Phosphatidylethanolamine (ditetradecanoyl, n-C14:0) → 2-Acyl-sn-glycero-3-phosphoethanolamine (n-C14:0) + H+ + Tetradecanoate (n-C14:0)  (periplasm)
   Genes: pldA
   MetaNetX MNXR102975

220. Phospholipase A1 (phosphatidylethanolamine, n-C14:1) (periplasm) (PLIPA1E141pp)
   H2O + Phosphatidylethanolamine (ditetradec-7-enoyl, n-C14:1) → 2-Acyl-sn-glycero-3-phosphoethanolamine (n-C14:1) + H+ + Tetradecenoate (n-C14:1)  (periplasm)
   Genes: pldA
   MetaNetX MNXR102976

221. Phospholipase A1 (phosphatidylethanolamine, n-C16:0) (periplasm) (PLIPA1E160pp), EC 3.1.1.32
   H2O + Phosphatidylethanolamine (dihexadecanoyl, n-C16:0) → 2-Acyl-sn-glycero-3-phosphoethanolamine (n-C16:0) + H+ + Hexadecanoate (n-C16:0)  (periplasm)
   Genes: pldA
   MetaNetX MNXR102977

222. Phospholipase A1 (phosphatidylethanolamine, n-C16:1) (periplasm) (PLIPA1E161pp)
   H2O + Phosphatidylethanolamine (dihexadec-9enoyl, n-C16:1) → 2-Acyl-sn-glycero-3-phosphoethanolamine (n-C16:1) + H+ + Hexadecenoate (n-C16:1)  (periplasm)
   Genes: pldA
   MetaNetX MNXR102978

223. Phospholipase A1 (phosphatidylethanolamine, n-C18:0) (periplasm) (PLIPA1E180pp), EC 3.1.1.32
   H2O + Phosphatidylethanolamine (dioctadecanoyl, n-C18:0) → 2-Acyl-sn-glycero-3-phosphoethanolamine (n-C18:0) + H+ + Octadecanoate (n-C18:0)  (periplasm)
   Genes: pldA
   MetaNetX MNXR102979

224. Phospholipase A1 (phosphatidylethanolamine, n-C18:1) (periplasm) (PLIPA1E181pp)
   H2O + Phosphatidylethanolamine (dioctadec-11-enoyl, n-C18:1) → 2-Acyl-sn-glycero-3-phosphoethanolamine (n-C18:1) + H+ + Octadecenoate (n-C18:1)  (periplasm)
   Genes: pldA
   MetaNetX MNXR102980

225. Phospholipase A2 (phosphatidylethanolamine, n-C12:0) (periplasm) (PLIPA2E120pp)
   H2O + Phosphatidylethanolamine (didodecanoyl, n-C12:0) → 1-Acyl-sn-glycero-3-phosphoethanolamine (n-C12:0) + Dodecanoate (n-C12:0) + H+  (periplasm)
   Genes: pldA
   MetaNetX MNXR102996

226. Lysophospholipase L1 (2-acylglycerophosphoethanolamine, n-C12:0) (periplasm) (LPLIPAL1E120pp)
   1-Acyl-sn-glycero-3-phosphoethanolamine (n-C12:0) + H2O → Dodecanoate (n-C12:0) + Sn-Glycero-3-phosphoethanolamine + H+  (periplasm)
   Genes: tesA
   MetaNetX MNXR101148

227. Glycerophosphodiester phosphodiesterase (Glycerophosphoethanolamine) (GPDDA2pp), EC 3.1.4.46, 3.1.4.2
   Sn-Glycero-3-phosphoethanolamine + H2O → Ethanolamine + Glycerol 3-phosphate + H+  (periplasm)
   Genes: glpQ
   Rhea 29320, 29322; KEGG R01470; MetaNetX MNXR100411

228. Phospholipase A2 (phosphatidylethanolamine, n-C14:0) (periplasm) (PLIPA2E140pp)
   H2O + Phosphatidylethanolamine (ditetradecanoyl, n-C14:0) → 1-Acyl-sn-glycero-3-phosphoethanolamine (n-C14:0) + H+ + Tetradecanoate (n-C14:0)  (periplasm)
   Genes: pldA
   MetaNetX MNXR102997

229. Lysophospholipase L1 (2-acylglycerophosphoethanolamine, n-C14:0) (periplasm) (LPLIPAL1E140pp)
   1-Acyl-sn-glycero-3-phosphoethanolamine (n-C14:0) + H2O → Sn-Glycero-3-phosphoethanolamine + H+ + Tetradecanoate (n-C14:0)  (periplasm)
   Genes: tesA
   MetaNetX MNXR101149

230. Phospholipase A2 (phosphatidylethanolamine, n-C14:1) (periplasm) (PLIPA2E141pp)
   H2O + Phosphatidylethanolamine (ditetradec-7-enoyl, n-C14:1) → 1-Acyl-sn-glycero-3-phosphoethanolamine (n-C14:1) + H+ + Tetradecenoate (n-C14:1)  (periplasm)
   Genes: pldA
   MetaNetX MNXR102998

231. Lysophospholipase L1 (2-acylglycerophosphoethanolamine, n-C14:1) (periplasm) (LPLIPAL1E141pp)
   1-Acyl-sn-glycero-3-phosphoethanolamine (n-C14:1) + H2O → Sn-Glycero-3-phosphoethanolamine + H+ + Tetradecenoate (n-C14:1)  (periplasm)
   Genes: tesA
   MetaNetX MNXR101150

232. Phospholipase A2 (phosphatidylethanolamine, n-C16:0) (periplasm) (PLIPA2E160pp)
   H2O + Phosphatidylethanolamine (dihexadecanoyl, n-C16:0) → 1-Acyl-sn-glycero-3-phosphoethanolamine (n-C16:0) + H+ + Hexadecanoate (n-C16:0)  (periplasm)
   Genes: pldA
   MetaNetX MNXR102999

233. Lysophospholipase L1 (2-acylglycerophosphoethanolamine, n-C16:0) (periplasm) (LPLIPAL1E160pp)
   1-Acyl-sn-glycero-3-phosphoethanolamine (n-C16:0) + H2O → Sn-Glycero-3-phosphoethanolamine + H+ + Hexadecanoate (n-C16:0)  (periplasm)
   Genes: tesA
   Rhea 40891, 40893; MetaNetX MNXR101151

234. Phospholipase A2 (phosphatidylethanolamine, n-C16:1) (periplasm) (PLIPA2E161pp)
   H2O + Phosphatidylethanolamine (dihexadec-9enoyl, n-C16:1) → 1-Acyl-sn-glycero-3-phosphoethanolamine (n-C16:1) + H+ + Hexadecenoate (n-C16:1)  (periplasm)
   Genes: pldA
   MetaNetX MNXR103000

235. Lysophospholipase L1 (2-acylglycerophosphoethanolamine, n-C16:1) (periplasm) (LPLIPAL1E161pp)
   1-Acyl-sn-glycero-3-phosphoethanolamine (n-C16:1) + H2O → Sn-Glycero-3-phosphoethanolamine + H+ + Hexadecenoate (n-C16:1)  (periplasm)
   Genes: tesA
   MetaNetX MNXR101152

236. Phospholipase A2 (phosphatidylethanolamine, n-C18:0) (periplasm) (PLIPA2E180pp)
   H2O + Phosphatidylethanolamine (dioctadecanoyl, n-C18:0) → 1-Acyl-sn-glycero-3-phosphoethanolamine (n-C18:0) + H+ + Octadecanoate (n-C18:0)  (periplasm)
   Genes: pldA
   MetaNetX MNXR143296

237. Lysophospholipase L1 (2-acylglycerophosphoethanolamine, n-C18:0) (periplasm) (LPLIPAL1E180pp)
   1-Acyl-sn-glycero-3-phosphoethanolamine (n-C18:0) + H2O → Sn-Glycero-3-phosphoethanolamine + H+ + Octadecanoate (n-C18:0)  (periplasm)
   Genes: tesA
   MetaNetX MNXR143196

238. Phospholipase A2 (phosphatidylethanolamine, n-C18:1) (periplasm) (PLIPA2E181pp)
   H2O + Phosphatidylethanolamine (dioctadec-11-enoyl, n-C18:1) → 1-Acyl-sn-glycero-3-phosphoethanolamine (n-C18:1) + H+ + Octadecenoate (n-C18:1)  (periplasm)
   Genes: pldA
   MetaNetX MNXR103002

239. Lysophospholipase L1 (2-acylglycerophosphoethanolamine, n-C18:1) (periplasm) (LPLIPAL1E181pp)
   1-Acyl-sn-glycero-3-phosphoethanolamine (n-C18:1) + H2O → Sn-Glycero-3-phosphoethanolamine + H+ + Octadecenoate (n-C18:1)  (periplasm)
   Genes: tesA
   MetaNetX MNXR101154